Ethylmalonic Encephalopathy (SMP0000181, PW000106)

Organism: Homo sapiens
Category: Disease

Reactions:
1. Lauroyl-CoA + electron-transfer flavoprotein => Reduced electron-transfer flavoprotein + (2E)-Tetradecenoyl-CoA; enzyme: Long-chain specific acyl-CoA dehydrogenase, mitochondrial (ACADL), Medium-chain specific acyl-CoA dehydrogenase, mitochondrial (ACADM); EC 1.3.8.7; in Mitochondrial Matrix
2. 3-Hydroxydodecanoyl-CoA => Water + (2E)-Tetradecenoyl-CoA; enzyme: Enoyl-CoA hydratase, mitochondrial (ECHS1); EC 4.2.1.17; in Mitochondrial Matrix
3. 3-Hydroxydodecanoyl-CoA + NAD <=> 3-Oxododecanoyl-CoA + NADH + Hydrogen Ion; enzyme: Trifunctional enzyme, mitochondrial (HADHA, HADHB); in Mitochondrial Matrix
4. Acetyl-CoA + Decanoyl-CoA => Coenzyme A + 3-Oxododecanoyl-CoA; enzyme: Acetyl-CoA acyltransferase (ACAA2); EC 2.3.1.16; in Mitochondrial Matrix
5. NAD + 3-Hydroxydecanoyl-CoA <=> 3-Oxodecanoyl-CoA + NADH + Hydrogen Ion; enzyme: Trifunctional enzyme, mitochondrial (HADHA, HADHB); in Mitochondrial Matrix
6. 3-Hydroxydecanoyl-CoA <=> (2E)-Decenoyl-CoA + Water; enzyme: Enoyl-CoA hydratase, mitochondrial (ECHS1); EC 4.2.1.17; in Mitochondrial Matrix
7. Acetyl-CoA + Octanoyl-CoA <=> Coenzyme A + 3-Oxodecanoyl-CoA; enzyme: Acetyl-CoA acyltransferase (ACAA2); EC 2.3.1.16; in Mitochondrial Matrix
8. 3-Hydroxyoctanoyl-CoA + NAD <=> NADH + 3-Oxooctanoyl-CoA + Hydrogen Ion; enzyme: Trifunctional enzyme, mitochondrial (HADHA, HADHB); in Mitochondrial Matrix
9. 3-Hydroxyoctanoyl-CoA <=> Water + (2E)-Octenoyl-CoA; enzyme: Enoyl-CoA hydratase, mitochondrial (ECHS1); EC 4.2.1.17; in Mitochondrial Matrix
10. Acetyl-CoA + Hexanoyl-CoA <=> Coenzyme A + 3-Oxooctanoyl-CoA; enzyme: Acetyl-CoA acyltransferase (ACAA2); EC 2.3.1.16; in Mitochondrial Matrix
11. 3-Hydroxyhexadecanoyl-CoA <=> (2E)-Hexadecenoyl-CoA + Water; enzyme: Enoyl-CoA hydratase, mitochondrial (ECHS1); EC 4.2.1.17; in Mitochondrial Matrix
12. Acetyl-CoA + Tetradecanoyl-CoA <=> Coenzyme A + 3-Oxohexadecanoyl-CoA; enzyme: Acetyl-CoA acyltransferase (ACAA2); EC 2.3.1.16; in Mitochondrial Matrix
13. 3-Hydroxyhexadecanoyl-CoA + NAD <=> 3-Oxohexadecanoyl-CoA + NADH + Hydrogen Ion; enzyme: Trifunctional enzyme, mitochondrial (HADHA, HADHB); in Mitochondrial Matrix
14. 3-Hydroxytetradecanoyl-CoA <=> Water + (2E)-Tetradecenoyl-CoA; enzyme: Enoyl-CoA hydratase, mitochondrial (ECHS1); EC 4.2.1.17; in Mitochondrial Matrix
15. Lauroyl-CoA + Acetyl-CoA => 3-Oxotetradecanoyl-CoA + Coenzyme A; enzyme: Acetyl-CoA acyltransferase (ACAA2); EC 2.3.1.16; in Mitochondrial Matrix
16. 3-Hydroxytetradecanoyl-CoA + NAD <=> 3-Oxotetradecanoyl-CoA + NADH + Hydrogen Ion; enzyme: Trifunctional enzyme, mitochondrial (HADHA, HADHB); in Mitochondrial Matrix
17. Glutaryl-CoA => Crotonoyl-CoA + Carbon dioxide; enzyme: Glutaryl-CoA dehydrogenase, mitochondrial (GCDH); EC 1.3.8.6; in Mitochondrial Matrix
18. Octanoyl-CoA + electron-transfer flavoprotein => Reduced electron-transfer flavoprotein + (2E)-Octenoyl-CoA; enzyme: Long-chain specific acyl-CoA dehydrogenase, mitochondrial (ACADL); EC 1.3.8.8; in Mitochondrial Matrix
19. Hexanoyl-CoA + electron-transfer flavoprotein => Reduced electron-transfer flavoprotein + (2E)-Hexenoyl-CoA; enzyme: Short/branched chain specific acyl-CoA dehydrogenase, mitochondrial (ACADSB), Short-chain specific acyl-CoA dehydrogenase, mitochondrial (ACADS), Long-chain specific acyl-CoA dehydrogenase, mitochondrial (ACADL), Medium-chain specific acyl-CoA dehydrogenase, mitochondrial (ACADM); EC 1.3.8.8; in Mitochondrial Matrix
20. electron-transfer flavoprotein + Decanoyl-CoA => (2E)-Decenoyl-CoA + Reduced electron-transfer flavoprotein; in Mitochondrial Matrix
21. Tetradecanoyl-CoA + electron-transfer flavoprotein => Reduced electron-transfer flavoprotein + (2E)-Tetradecenoyl-CoA; enzyme: Long-chain specific acyl-CoA dehydrogenase, mitochondrial (ACADL); EC 1.3.8.8; in Mitochondrial Matrix
22. Coenzyme A + Palmitic acid + Adenosine triphosphate => Adenosine monophosphate + Palmityl-CoA + Pyrophosphate; enzyme: Long-chain-fatty-acid--CoA ligase 1 (ACSL1); EC 6.2.1.3; in Mitochondrial Outer Membrane
23. electron-transfer flavoprotein [Mitochondrial Inner Membrane] + Palmityl-CoA [Mitochondrial Inner Membrane] => (2E)-Hexadecenoyl-CoA [Mitochondrial Matrix] + Reduced electron-transfer flavoprotein [Mitochondrial Matrix]; enzyme: Medium-chain specific acyl-CoA dehydrogenase, mitochondrial (ACADM) in Mitochondrial Matrix, Very long-chain specific acyl-CoA dehydrogenase, mitochondrial (ACADVL) in Mitochondrial Inner Membrane; EC 1.3.8.9
24. L-Carnitine + Palmityl-CoA <=> L-Palmitoylcarnitine + Coenzyme A; enzyme: Carnitine O-palmitoyltransferase 2, mitochondrial (CPT2), Carnitine O-palmitoyltransferase 1 (CPT1A) in Mitochondrial Outer Membrane; EC 2.3.1.21; in Mitochondrial Inner Membrane
25. Transport: L-Palmitoylcarnitine [Cytoplasm] => L-Palmitoylcarnitine [Mitochondrial Matrix]
26. 3-Hydroxybutyryl-CoA + NAD <=> Acetoacetyl-CoA + NADH + Hydrogen Ion; enzyme: Trifunctional enzyme, mitochondrial (HADHA, HADHB); in Mitochondrial Matrix
27. 3-Hydroxyhexanoyl-CoA <=> Water + (2E)-Hexenoyl-CoA; enzyme: Enoyl-CoA hydratase, mitochondrial (ECHS1); EC 4.2.1.17; in Mitochondrial Matrix
28. Acetyl-CoA + Butyryl-CoA => 3-Oxohexanoyl-CoA + Coenzyme A; enzyme: Acetyl-CoA acyltransferase (ACAA2); EC 2.3.1.16; in Mitochondrial Matrix
29. 3-Hydroxyhexanoyl-CoA + NAD <=> 3-Oxohexanoyl-CoA + NADH + Hydrogen Ion; enzyme: Trifunctional enzyme, mitochondrial (HADHA, HADHB); in Mitochondrial Matrix
30. electron-transfer flavoprotein + Butyryl-CoA <=> Crotonoyl-CoA + Reduced electron-transfer flavoprotein; enzyme: Medium-chain specific acyl-CoA dehydrogenase, mitochondrial (ACADM), Long-chain specific acyl-CoA dehydrogenase, mitochondrial (ACADL), Short/branched chain specific acyl-CoA dehydrogenase, mitochondrial (ACADSB); EC 1.3.8.8; in Mitochondrial Matrix
31. 3-Hydroxybutyryl-CoA <=> Crotonoyl-CoA + Water; enzyme: Enoyl-CoA hydratase, mitochondrial (ECHS1); EC 4.2.1.17; in Mitochondrial Matrix
32. 2 Acetyl-CoA <=> Acetoacetyl-CoA + Coenzyme A; enzyme: Acetyl-CoA acetyltransferase, mitochondrial (ACAT1); EC 2.3.1.9; in Mitochondrial Matrix

Linked pathways:
Glycerolipid Metabolism (SMP0000039) via Palmitic acid; Fatty Acid Elongation in Mitochondria (SMP0000054) via Palmitic acid; Phospholipid Biosynthesis (SMP0000025) via Palmitic acid

Proteins:
Trifunctional enzyme subunit alpha, mitochondrial (HADHA, P40939); Enoyl-CoA hydratase, mitochondrial (ECHS1, P30084); Medium-chain specific acyl-CoA dehydrogenase, mitochondrial (ACADM, P11310); Short-chain specific acyl-CoA dehydrogenase, mitochondrial (ACADS, P16219); 3-ketoacyl-CoA thiolase, mitochondrial (ACAA2, P42765); Acetyl-CoA acetyltransferase, mitochondrial (ACAT1, P24752); Carnitine O-palmitoyltransferase 1, liver isoform (CPT1A, P50416); Carnitine O-palmitoyltransferase 2, mitochondrial (CPT2, P23786); Long-chain-fatty-acid--CoA ligase 1 (ACSL1, P33121); Short/branched chain specific acyl-CoA dehydrogenase, mitochondrial (ACADSB, P45954); Trifunctional enzyme subunit beta, mitochondrial (HADHB, P55084); Very long-chain specific acyl-CoA dehydrogenase, mitochondrial (ACADVL, P49748); Glutaryl-CoA dehydrogenase, mitochondrial (GCDH, Q92947); Long-chain specific acyl-CoA dehydrogenase, mitochondrial (ACADL, P28330)

Metabolites:
(2E)-Decenoyl-CoA; (2E)-Hexadecenoyl-CoA; (2E)-Hexenoyl-CoA; (2E)-Octenoyl-CoA; (2E)-Tetradecenoyl-CoA; 3-Hydroxybutyryl-CoA; 3-Hydroxydecanoyl-CoA; 3-Hydroxydodecanoyl-CoA; 3-Hydroxyhexadecanoyl-CoA; 3-Hydroxyhexanoyl-CoA; 3-Hydroxyoctanoyl-CoA; 3-Hydroxytetradecanoyl-CoA; 3-Oxodecanoyl-CoA; 3-Oxododecanoyl-CoA; 3-Oxohexadecanoyl-CoA; 3-Oxohexanoyl-CoA; 3-Oxooctanoyl-CoA; 3-Oxotetradecanoyl-CoA; Acetoacetyl-CoA; Acetyl-CoA; Adenosine monophosphate; Adenosine triphosphate; Butyryl-CoA; Carbon dioxide; Coenzyme A; Crotonoyl-CoA; Decanoyl-CoA; Glutaryl-CoA; Hexanoyl-CoA; Hydrogen Ion; L-Carnitine; L-Palmitoylcarnitine; Lauroyl-CoA; NAD; NADH; Octanoyl-CoA; Palmitic acid; Palmityl-CoA; Pyrophosphate; Reduced electron-transfer flavoprotein; Tetradecanoyl-CoA; Water; electron-transfer flavoprotein

Description:
Ethylmalonic Encephalopathy (Epema Syndrome; EE) is a rare autosomal recessive disorder caused by a mutation in the ETHE1 gene which codes for protein ETHE1. A deficiency of this protein inhibits proper energy production in mitochondria and a deficiency in cytochrome c oxidase. This results in accumulation of 2-methylbutyrylglycine, N-butyrylglycine, isobutyrylglycine, isovalerylglycine, and methylsuccinic acid in urine. Concentrations of L-carnitine are reduced in plasma. Symptoms, which present at birth, include peripheral neuropathy, seizures, microcephaly, and hypotonia lead to premature death. Treatment includes riboflavin and L-carnitine.

References:
PMID 1683940, PMID 12382164, PMID 18593870, PMID 7726376, PMID 14732903, PMID 28933811, PMID 22903887, PMID 19047759, PMID 9600456, PMID 1988962, PMID 1961767, PMID 9073515, PMID 25125611, PMID 26000322, PMID 8135828, PMID 7918661